MNXR134285: reaction in the MetaNetX namespace

Reaction: CO2 + nicotinate = H(+) + quinolinate
Mass and charge balanced.
Compounds:
- CO2 (MNXM13; chebi:16526), CO2, charge 0, SMILES O=C=O
- nicotinate (MNXM274; chebi:32544), C6H4NO2, charge -1, SMILES O=C([O-])C1=CN=CC=C1
- H(+) (MNXM1; mnx:PROTON), H, charge 1, SMILES [H+]
- quinolinate (MNXM555; chebi:29959), C7H3NO4, charge -2, SMILES O=C([O-])C1=CC=CN=C1C(=O)[O-]

The same reaction in each source database:
- ModelSEED rxn01267: CO2 + Niacin = H+ + Quinolinate
